Candidate Homo sapiens genes, from OCR of the figure and alias matching: NPC1, SLC38A9, CASTOR1, FLCN, MLST8, MTOR, MCRS1, RHEB, TSC2, TSC1, TBC1D7

Caption: mTORC1 is activated by interacting with Rheb-GTP at the lysosome. Recruitment of mTORC1 to the lysosome is mediated by the RagGTPases; heterodimers of Rags recruit mTORC1 by binding to the mTORC1 subunit Raptor when RagA/RagB is bound to GTP and RagC/RagD is bound to GDP. The GTP/GDP loading status of the Rags is mediated by Ragulator and GATOR1, as well as other GAPs and GEFs. Specific sensors for the amino acids Methionine (SAMTOR), Leucine (Sestrin2), and Arginine (CASTOR1/2) have been identified; when levels of the sensed amino acids are low, these proteins inhibit GATOR1 or GATOR2 activity to modulate the GAP activity of GATOR1 towards RagA and RagB. Amino acids also stimulate the GEF activity of Ragulator/SLC38A9/v-ATPase complex towards RagA/B and the GAP activity of FLCN towards RagC/D. Glucose levels are sensed indirectly via DHAP levels, which controls GATOR2 activity via an as-yet undescribed mechanism. The GEF activity of Ragulator is modulated by multiple amino acids via the v-ATPase and SLC38A9; cholesterol also activates mTORC1 signaling via SLC38A9. NPC1 (Niemann-Pick C1), the major lysosomal cholesterol transporter, interacts with SLC38A9 and inhibits the activation of mTORC1 by cholesterol. Protein-derived amino acids stimulate lysosomal mTORC1 activity via a HOPS-dependent pathway that has not yet been fully described, but which is antagonized by the RagGTPases. The availability of Rheb-GTP is limited by the activity of the TSC complex, which is a GAP for Rheb; TSC activity is inhibited by insulin/IGF-1 signaling via AKT, which phosphorylates TSC2. Purine nucleotides are sensed via TSC2 as well, inhibiting TSC activity, although the precise sensor has not yet been identified. Figure adapted from () and used with permission from Springer Nature.
Paper: The central moTOR of metabolism. Judith Simcox, et al. Dev Cell. ;57(6):691-706. PMC9004513, F1
Pathway figure: MTORC1 Activity by Amino Acids and Growth Factors
